Aripiprazole
Rattus norvegicus, Comparative Toxicogenomics Database, MeSH D000068180

Aripiprazole results in increased expression of mRNA:
- Cbx7, Cnr1, Comt, Crmp1, Ddx50, Dnmt3a, Egr1, Egr2, Egr4, Elavl2, Exoc2, Kcnj3, Maob, Mapk6, Pdp1, Psmc6, Rab3a, Rasd1, Sae1, Slit3, Tacr3, Wee1, Zfp354c (PMID 17868501)
- Creb1, Gabrb1 (PMID 26894264)

Aripiprazole results in decreased expression of mRNA:
- Acadl, Arpc1b, Cbx7, Cldn5, Crebbp, Ddr2, Dnal4, Hbegf, Npdc1, Ntm, Prodh1, Slco2b1, Tacr3, Tubb2a (PMID 17868501)

Aripiprazole results in increased expression of protein:
- Egr1 (PMID 17868501)
- Prkaca (PMID 26894264)

Aripiprazole results in decreased secretion of protein:
- Prl (PMID 8613910)

Aripiprazole results in increased secretion of protein:
- Prl (PMID 8613910)

Interactions in context:
- [Aripiprazole binds to and results in increased activity of DRD2 protein] which results in increased susceptibility to Methamphetamine (PMID 17327886)
- Aripiprazole inhibits the reaction [talipexole results in decreased secretion of PRL protein] (PMID 8613910)
- Haloperidol inhibits the reaction [Aripiprazole results in decreased secretion of PRL protein] (PMID 8613910)

Effects on cell and tissue processes:
- Aripiprazole inhibits the reaction [Olanzapine results in increased mammary gland development], in Mammary Glands, Animal (PMID 38437955)
